Schematic pathway of IL-8-mediated NAADP formation by CD38 in LAK cells
Generation of Cyclic ADP-ribose and Nicotinic Acid Adenine Dinucleotide Phosphate by CD38 for Ca2+ Signaling in Interleukin-8-treated Lymphokine-activated Killer Cells. So-Young Rah, et al. J Biol Chem. 2010 Jul 9;285(28):21877-21887. PMC2898418, FIGURE 10

Schematic pathway of IL-8-mediated NAADP formation by CD38 in LAK cells. Ligation of IL-8 receptor (IL8R) stimulates phospholipase Cβ2 (PLC-β2) via Gi, resulting in production of IP3 and diacylglycerol. IP3 binds to the receptor releasing Ca2+ from endoplasmic reticulum (ER) Ca2+ stores. IP3-mediated increase of intracellular Ca2+ levels results in elevation of cGMP levels via guanylyl cyclase (GC), thus activating protein kinase G (PKG) (). Phosphorylated nonmuscle myosin IIA (MHCIIA) by protein kinase G is recruited in the CD38-Lck complex, inducing the internalization of CD38 and cADPR production (). The cADPR produced by CD38 in the endocytic vesicles is transported via the promiscuous nucleoside/cADPR transporters, as previously described (), or by the internalized CD38 itself, as previously proposed (). cADPR-mediated Ca2+ release induces NAADP production by Rap1 activation via cAMP/Epac/PKA, resulting in release of Ca2+ from lysosome-related acidic organelles. NAADP-mediated Ca2+ release regulates the Ca2+ influx through TRPM2 channel in LAK cells, resulting in cell migration of LAK cells.

Automatic matches of the figure's words to Homo sapiens gene names (unchecked): CD38, TRPM2, LCK, PLCB2, GC
